L-histidine degradation into L-glutamate in Staphylococcus aureus (strain Newman)

Class: Amino-acid degradation

Sub-pathway: N-formimidoyl-L-glutamate from L-histidine
Step 1 of 3: Histidine ammonia-lyase, gene hutH (NWMN_0007), UniProt A6QD47, EC 4.3.1.3
  L-histidine = trans-urocanate + NH4(+) [RHEA:21232]
  Location: Cytoplasm
  Evidence for the pathway: by sequence model
Step 3 of 3: Imidazolonepropionase, gene hutI (NWMN_2231), UniProt A6QJH1, EC 3.5.2.7
  4-imidazolone-5-propanoate + H2O = N-formimidoyl-L-glutamate [RHEA:23660]
  Cofactors: Zn(2+), Fe(3+)
  Location: Cytoplasm
  Function: Catalyzes the hydrolytic cleavage of the carbon-nitrogen bond in imidazolone-5-propanoate to yield N-formimidoyl-L-glutamate. It is the third step in the universal histidine degradation pathway.
  Evidence for the pathway: by sequence model

Sub-pathway: L-glutamate from N-formimidoyl-L-glutamate (hydrolase route)
Step 1 of 1: Formimidoylglutamase, gene hutG (NWMN_2235), UniProt A6QJH5, EC 3.5.3.8
  N-formimidoyl-L-glutamate + H2O = formamide + L-glutamate [RHEA:22492]
  Cofactors: Mn(2+)
  Evidence for the pathway: by sequence model
